Curated chemical-gene interactions, Comparative Toxicogenomics Database
Organism: organism not stated

Interactions in context:
- SLCO1B3 results in increased transport of the compound (PMID 35671903)

Compound: Alpha-Amanitin (MeSH D053959)
